SynGO synapse annotation of P2rx7
Organism: Rattus norvegicus
Type: Gene Ontology causal activity model
Rationale: Paper uses a pharmacological description to suggest that P2X7 receptor neurohypophysial nerve terminals regulates dense core vesicle release. A P2X7 antibody characterized by selective immunoprecipitation is used in immunocytochemistry of isolated selectively labels to identify co-localization with the released neuropeptide Arginine vasopressin. 27/10/2017 Pim - Authors use P2X7R-selective agonists and antagonist.. Experimental description: Materials and Methods: All studies were performed using rat brain tissue...........

Annotated activities:
1. activity of P2rx7 [PMID 24037803]
   part of: regulation of presynaptic dense core granule exocytosis (occurs in hypothalamus) [PMID 24037803]

Gene products: P2rx7